Drug group: Primaquine
KEGG drug group DG01016

Members:
  D08420  Primaquine (INN)
  D02126  Primaquine phosphate (JAN/USP)  <JP/US>

Comment:
  ATC code: P01BA03
